Organism: Homo sapiens

Ligands in cell-cell communication lists:
- GUCA1A (Guanylyl cyclase-activating protein 1): listed by Guide to Pharmacology (via LIANA), OmniPath ligrecextra; stimulation
- GUCA1B (Guanylyl cyclase-activating protein 2): listed by Guide to Pharmacology (via LIANA), OmniPath ligrecextra; stimulation; PMID 9698373
- Adenosine triphosphate: listed by MetaLinksDB; metabolite binding; score 495
- Calcium: listed by MetaLinksDB; metabolite binding; score 953
- Chloride ion: listed by MetaLinksDB; metabolite binding; score 675
- Cyclic GMP: listed by MetaLinksDB; metabolite activation; score 951
- Glycerol: listed by MetaLinksDB; metabolite binding; score 517
- Guanosine triphosphate: listed by MetaLinksDB; metabolite activation; score 920
- Nitric oxide: listed by MetaLinksDB; metabolite activation; score 978
- Oleic acid: listed by MetaLinksDB; metabolite binding; score 517
- Sulfate: listed by MetaLinksDB; metabolite binding; score 706

Receptor: GUCY2F
Protein name: Retinal guanylyl cyclase 2